MNXR203916: reaction in the MetaNetX namespace

Reaction: PMF (MNXM01) [side 1] + propan-2-ol (MNXM3085) [side 1] = PMF (MNXM01) [side 2] + propan-2-ol (MNXM3085) [side 2]
Mass and charge balanced. Transport between compartments.

The same reaction in each source database:
- VMH 2PPOHt2r: h [extracellular] + Isopropanol [extracellular] => h [cytosol] + Isopropanol [cytosol]
